MNXR205373: reaction in the MetaNetX namespace

Reaction: (13Z,16Z,19Z)-docosa-13,16,19-trienoyl-CoA (MNXM1554471) + NADP(+) (MNXM5) = Trans,Cis,Cis,Cis-2,13,16,19-Docosatetraenoyl Coenzyme A (MNXM1560549) + 5 H(+) (MNXM1) + NADPH (MNXM738702)
Mass and charge balanced.
Compounds:
- (13Z,16Z,19Z)-docosa-13,16,19-trienoyl-CoA (MNXM1554471; hmdb:HMDB0301378), C43H72N7O17P3S, charge 0, SMILES CCC=CCC=CCC=CCCCCCCCCCCCC(=O)SCCNC(=O)CCNC(=O)C(O)C(C)(C)COP(=O)(O)OP(=O)(O)OCC1OC(N2C=NC3=C(N)N=CN=C32)C(O)C1OP(=O)(O)O
- NADP(+) (MNXM5; chebi:58349), C21H25N7O17P3, charge -3, SMILES NC(=O)C1=CC=C[N+]([C@@H]2O[C@H](COP(=O)([O-])OP(=O)([O-])OC[C@H]3O[C@@H](N4C=NC5=C4N=CN=C5N)[C@H](OP(=O)([O-])[O-])[C@@H]3O)[C@@H](O)[C@H]2O)=C1
- Trans,Cis,Cis,Cis-2,13,16,19-Docosatetraenoyl Coenzyme A (MNXM1560549; vmhM:M03006), C43H66N7O17P3S, charge -4, SMILES CCC=CCC=CCC=CCCCCCCCCCC=CC(=O)SCCN=C([O-])CCN=C([O-])C(O)C(C)(C)COP(=O)(O)OP(=O)(O)OCC1OC(N2C=NC3=C(N)N=CN=C32)C(O)C1OP(=O)([O-])[O-]
- H(+) (MNXM1; mnx:PROTON), H, charge 1, SMILES [H+]
- NADPH (MNXM738702; chebi:57783), C21H26N7O17P3, charge -4, SMILES NC(=O)C1=CN([C@@H]2O[C@H](COP(=O)([O-])OP(=O)([O-])OC[C@H]3O[C@@H](N4C=NC5=C4N=CN=C5N)[C@H](OP(=O)([O-])[O-])[C@@H]3O)[C@@H](O)[C@H]2O)C=CC1

The same reaction in each source database:
- VMH HMR_2543: h + Nicotinamide adenine dinucleotide phosphate - reduced + Trans,Cis,Cis,Cis-2,13,16,19-Docosatetraenoyl Coenzyme A => Nicotinamide adenine dinucleotide phosphate + 13Z,16Z,19Z-Docosatrienoyl Coenzyme A
